3-iodothyronamine (cpd22935) in ModelSEED biochemistry

formula C14H15INO2, charge 1, mass 355.0; SMILES [NH3+]CCc1ccc(Oc2ccc(O)cc2)c(I)c1; InChIKey XIINYOJWNGOUPF-UHFFFAOYSA-O

Synonyms: T1AM

MetaCyc CPD-11405

Formed in:
- 3,3'-T2AM + Donor-H2 <=> H+ + I- + Acceptor + 3-iodothyronamine (rxn22351)
- 3,5-T2AM + Donor-H2 <=> H+ + I- + Acceptor + 3-iodothyronamine (rxn22358)
Consumed in:
- 3-iodothyronamine => 3,3',5,5'-tetraiodo-L-thyronine (rxn20971)
- 3-iodothyronamine + Donor-H2 <=> H+ + I- + Acceptor + T0AM (rxn22354)